Glycine regulon
Streptococcus equi subsp. zooepidemicus MGCS10565, RegPrecise 3

Biological process: Glycine metabolism
Effector: Glycine
Regulator family: RF00504
Regulog: Glycine - Streptococcaceae
Regulator type: RNA regulatory element
Size: 1 genes in 1 operons
Method: comparative genomics reconstruction; positions are relative to the first gene's start codon

Regulated operons:
- glyP. Element: ATGATGTCATGCAGG... at -297 (score 23); TGGACGGGCTTCTGG... at -216 (score 67.4). Genes: glyP (Sez_0890): Sodium/glycine symporter GlyP.
